Compound: S-Substituted L-cysteine
KEGG compound C05726
Also called: R-S-Cysteine; L-Cysteine S-conjugate

## Properties
Formula: C3H6NO2SR

## Reactions
Acetyl-CoA + S-Substituted L-cysteine <=> CoA + S-Substituted N-acetyl-L-cysteine (R04950, EC 2.3.1.80)
R-S-Cysteinylglycine + H2O <=> S-Substituted L-cysteine + Glycine (R04951, EC 3.4.11.1, 3.4.11.2)
S-Substituted N-acetyl-L-cysteine + H2O <=> S-Substituted L-cysteine + Acetate (R10553, EC 3.5.1.114, 3.5.1.14)

## Pathways
Glutathione metabolism (map00480)
Metabolic pathways (map01100)

## Comment
Generic compound in reaction hierarchy
R = alkyl group
R = aromatic group

## Cross-references
PubChem: 8029
